Inosine Monophosphate
Mus musculus, Comparative Toxicogenomics Database, MeSH D007291

Interactions in context:
- [APP protein mutant form co-treated with PSEN1 protein mutant form] results in decreased abundance of Inosine Monophosphate (PMID 39172838)
- PF-06840003 inhibits the reaction [[APP protein mutant form co-treated with PSEN1 protein mutant form] results in decreased abundance of Inosine Monophosphate] (PMID 39172838)
- TP73 protein affects the abundance of Inosine Monophosphate (PMID 25554796)

Effects on cell and tissue processes:
- [tris(chloroethyl)phosphate affects nucleotide metabolic process] which results in increased abundance of Inosine Monophosphate, in Liver (PMID 35780845)
- [triptolide affects regulation of metabolic process] which results in decreased abundance of Inosine Monophosphate, in Liver (PMID 32835833)
